cannabigerolic acid
Rattus norvegicus, Comparative Toxicogenomics Database, MeSH C100679

Cannabigerolic acid affects the activity of protein:
- Trpv3 (PMID 21726418)
